4-phenylbutyric acid
Sus scrofa, Comparative Toxicogenomics Database, MeSH C075773

Interactions in context:
- 4-phenylbutyric acid inhibits the reaction [Benzo(a)pyrene results in increased expression of ATF4 protein] (PMID 36754226)
- 4-phenylbutyric acid inhibits the reaction [Benzo(a)pyrene results in increased expression of ATF6 protein] (PMID 36754226)
- 4-phenylbutyric acid promotes the reaction [Benzo(a)pyrene results in decreased expression of BCL2L1 protein] (PMID 36754226)
- 4-phenylbutyric acid inhibits the reaction [T-2 Toxin results in increased expression of CASP3 protein modified form] (PMID 34637808)
- 4-phenylbutyric acid promotes the reaction [Benzo(a)pyrene results in decreased expression of CLDN1 protein] (PMID 36754226)
- 4-phenylbutyric acid promotes the reaction [Benzo(a)pyrene results in decreased expression of CLDN3 protein] (PMID 36754226)
- 4-phenylbutyric acid inhibits the reaction [Benzo(a)pyrene results in increased expression of DDIT3 protein] (PMID 36754226)
- 4-phenylbutyric acid inhibits the reaction [Benzo(a)pyrene results in increased phosphorylation of ERN1 protein] (PMID 36754226)
- 4-phenylbutyric acid inhibits the reaction [Benzo(a)pyrene results in increased expression of HSPA5 protein] (PMID 36754226)
- 4-phenylbutyric acid promotes the reaction [Benzo(a)pyrene results in decreased expression of OCLN protein] (PMID 36754226)
- 4-phenylbutyric acid promotes the reaction [Benzo(a)pyrene results in decreased expression of TJP1 protein] (PMID 36754226)

Effects on cell and tissue processes:
- 4-phenylbutyric acid promotes the reaction [Benzo(a)pyrene results in increased apoptotic process], in Intestines, Epithelial Cells, Cell Line (PMID 36754226)
- 4-phenylbutyric acid inhibits the reaction [T-2 Toxin results in increased cellular response to mycotoxin], in Kidney, Epithelial Cells, Cell Line (PMID 34637808)
- 4-phenylbutyric acid results in increased negative regulation of response to endoplasmic reticulum stress, in Kidney, Epithelial Cells, Cell Line (PMID 34637808)
- 4-phenylbutyric acid inhibits the reaction [T-2 Toxin results in increased positive regulation of apoptotic process], in Kidney, Epithelial Cells, Cell Line (PMID 34637808)
